Possible Homo sapiens genes, matched automatically to the figure's text: ASPA, ASPNAT, ACSS2, ACLY

Caption: The NAA and citrate pathways to acetyl-CoA. The NAA-ASPA-ACSS2 pathway to acetyl-CoA formation is shown in blue, whereas the citrate lyase pathway is shown in red. High NAA levels inhibit ACLY activity in brown adipose tissue, and this may turn out to be a more general phenomenon in other cell types including oligodendrocytes and certain types of cancer cells. This would shift mitochondrial output of the tricarboxylic acid cycle from citrate to NAA, which would in turn activate the ACSS2 pathway to acetyl-CoA formation. When this pathway is activated in the cell nucleus, it can affect the activity of select transcription factors and modulate transcriptional activity.
Paper: Acetate Revisited: A Key Biomolecule at the Nexus of Metabolism, Epigenetics, and Oncogenesis – Part 2: Acetate and ACSS2 in Health and Disease. John R. Moffett, et al. Front Physiol. 2020;11:580171. PMC7693462, F5
Pathway figure: NAA and citrate pathways to acetyl-CoA
